Organism: Deinococcus radiodurans (strain ATCC 13939 / DSM 20539 / JCM 16871 / CCUG 27074 / LMG 4051 / NBRC 15346 / NCIMB 9279 / VKM B-1422 / R1)

Member: Lipoprotein signal peptidase, gene lspA (DR_2388), UniProt Q9RRU7, EC 3.4.23.36
  Release of signal peptides from bacterial membrane prolipoproteins. Hydrolyzes -Xaa-Yaa-Zaa-|-(S,diacylglyceryl)Cys-, in which Xaa is hydrophobic (preferably Leu), and Yaa (Ala or Ser) and Zaa (Gly or Ala) have small, neutral side chains.
  Location: Cell membrane; Multi-pass membrane protein
  Evidence for the pathway: by sequence model

Pathway: lipoprotein biosynthesis (signal peptide cleavage) (protein modification) in Deinococcus radiodurans (strain ATCC 13939 / DSM 20539 / JCM 16871 / CCUG 27074 / LMG 4051 / NBRC 15346 / NCIMB 9279 / VKM B-1422 / R1).
